Organism: Homo sapiens
Source: TRRUST v2
Content: regulatory links found by sentence-based text mining and checked by hand

Repressed targets (1):
- CDKN1A (cyclin dependent kinase inhibitor 1A): PMID 16142238, 22000024

Targets, direction not stated (1):
- CDKN2B (cyclin dependent kinase inhibitor 2B): PMID 22000024

Transcription factor: ZBTB17 (zinc finger and BTB domain containing 17)
